A lipid-related gene of Macaca mulatta (LIPID MAPS Proteome Database).

GO function: protein prenyltransferase activity (IEA)
GO process: protein prenylation (IEA)
Domains: Protein prenyltransferase, alpha subunit

This is PTAR1, protein prenyltransferase alpha subunit repeat containing 1 (Macaca mulatta).